Pathway figure: Illustration of the NEK2/Beta-catenin/Myc/KDM5B/H3K4me3 pathway
Paper: NEK2 promotes proliferation, migration and tumor growth of gastric cancer cells via regulating KDM5B/H3K4me3. Yiwei Li, et al. Am J Cancer Res. 2019;9(11):2364-2378. PMC6895449, Figure 7
Candidate Homo sapiens genes, from OCR of the figure and alias matching: NEK2, CTNNB1, KDM5B, ME3

Caption: Illustration of the NEK2/β-catenin/Myc/KDM5B/H3K4me3 pathway. NEK2 binds to and stabilized β-catenin [-], promotes β-catenin translocation into nucleus [,]. β-catenin forms a complex with TCF/LEF to activate the transcription of c-Myc gene []. As a transcriptional factor, c-Myc may transcriptionally regulate the expression of NEK2 and KDM5B. KDM5B demethylates H3K4me3 to a transcriptionally inactive state and decreases the transcription of tumor suppressor genes, then promotes cancer cell proliferation, metastasis and tumorigenesis.
